Regulated entity: PRKCG
Type: protein
Organism: Homo sapiens
Identifier: P05129
Protein name: Protein kinase C gamma type

Curated causal relations that act on it:
1. PDPK1 (3-phosphoinositide-dependent protein kinase 1) up-regulates PRKCG by phosphorylation.
  Evidence (PMID 15209375; Homo sapiens): One of the most studiedevents controlled by ptdins(3,4,5)p3, comprises the activation of aof agc family protein kinases, including isoforms of protein kinase b (pkb)/akt, p70 ribosomal s6 kinase (s6k), serum- and glucocorticoid-induced protein kinase (sgk) and protein kinase c (pkc), which play crucial roles in regulating physiological processes relevant to metabolism, growth, proliferation and survival. Here, we review recent biochemical, genetic and structural studies on the 3-phosphoinositide-dependent protein kinase-1 (pdk1), which phosphorylates and activates the agc kinase members regulated by pi 3-kinase. We also discuss whether inhibitors of pdk1 might have chemotherapeutic potential in the treatment of cancers in which the pdk1-regulated agc kinases are constitutively activated.
2. 3-(1-methyl-3-indolyl)-4-[1-[1-(2-pyridinylmethyl)-4-piperidinyl]-3-indolyl]pyrrole-2,5-dione (chemical) down-regulates PRKCG by chemical inhibition.
  Evidence (Other; Homo sapiens; Selleck)
3. bisindolylmaleimide i (chemical) down-regulates PRKCG by chemical inhibition.
  Evidence (Other; Homo sapiens; CellSignaling)